Regulon: ModE2 regulon
Species: Desulfovibrio salexigens DSM 2638
Database: RegPrecise 3
Biological process: Molybdopterin biosynthesis; Molybdenum homeostasis
Effector: Molybdenum
Regulator family: ModE
Regulator locus tag: Desal_2331, Desal_2665
Regulog: ModE2 - Desulfovibrionales
Regulator type: Transcription factor
Regulation mode: repressor
Size: 17 genes in 8 operons
Method: comparative genomics reconstruction; positions are relative to the first gene's start codon

Regulated operons:
- Desal_0300-Desal_0299. Sites: ATTATGTCATTTTGGACCTAAT at -336 (score 5.2); ATTATGTCTTTTTTGATATATC at -114 (score 5.2). Genes: Desal_0300: molybdopterin binding domain protein; Desal_0299: aldehyde oxidase and xanthine dehydrogenase molybdopterin binding.
- Desal_2877. Site: TCTATGTCAATATGAGCACAAT at -143 (score 4.8). Genes: Desal_2877: formate dehydrogenase family accessory protein FdhD.
- wtpA-wtpB-wtpC. Site: ATTATGCTCTCCATGACATATG at -106 (score 5). Genes: wtpA (Desal_2416): ABC-type tungstate/molybdate transport system, periplasmic component; wtpB (Desal_2417): ABC-type tungstate/molybdate transport system, permease protein; wtpC (Desal_2418): ABC-type tungstate/molybdate transport system, ATP-binding component.
- Desal_2878-Desal_2879. Sites: ATTATACCATTTTAGCCATAAT at -178 (score 4.9); CATATGCTTTTTTTAACAGGAA at -78 (score 4.1). Genes: Desal_2878: formate dehydrogenase formation protein FdhE; Desal_2879: Molybdenum cofactor biosynthesis protein MoaA.
- Desal_2666-Desal_2665. Site: ATTGTGCCCTATACGGCATAAT at -48 (score 5.1). Genes: Desal_2666: Formylmethanofuran dehydrogenase subunit E; Desal_2665: Transcriptional regulator, ModE family.
- Desal_1641. Site: AATATGCCAAAAAAGATATAAT at -169 (score 5.3). Genes: Desal_1641: Tungsten-containing aldehyde ferredoxin oxidoreductase (EC 1.2.7.-).
- Desal_2659-Desal_2658-Desal_2657. Site: TATGTGCTAAATCTAACATATT at -127 (score 5). Genes: Desal_2659: formate dehydrogenase, alpha subunit; Desal_2658: Formate dehydrogenase O beta subunit (EC 1.2.1.2); Desal_2657: formate dehydrogenase formation protein FdhE, putative.
- Desal_2876-Desal_2875-Desal_2874. Sites: GATATATTTTAAACAGCATAGG at -245 (score 4.1); ATTGTGCTCATATTGACATAGA at -136 (score 4.8). Genes: Desal_2876: ABC-type tungstate transport system, periplasmic binding protein; Desal_2875: ABC-type tungstate transport system, permease protein; Desal_2874: ABC-type tungstate transport system, ATP-binding protein.
